Other genes

Organism: Bacillus subtilis 168
Source: SubtiWiki functional category

Parent categories: Cellular processes > Cell envelope and cell division > Cell division

Genes and their functions:
- ddcA (BSU_28240): control of yneA activity
   product: DNA damage checkpoint antagonist
   localization: cytosol [PMID 30315724]
- disA (BSU_00880): control of sporulation initiation, synthesis of c-di-AMP
   product: DNA integrity scanning protein, has diadenylate cyclase activity
   EC: 2.7.7.85
   reaction: synthesis of c-di-AMP from two molecules of ATP [PMID 23192352, 21566650]; 2 ATP => c-di-AMP + 2 diphosphate [PMID 23192352, 21566650]; binds to abasic DNA lesions [PMID 37250769]; binds recA to inhibit its activity [PMID 30916351]; limits recG activities at stalled or reversed replication forks [PMID 34073022]; limits ruvA-ruvB-mediated fork remodeling and recU-mediated HJ cleavage to provide time for damage removal and replication restart in order to preserve genome integrity [PMID 34768753]
   cofactors: Mn2+ [PMID 26014055]
   effectors: radA is an inhibitor of disA activity [PMID 23760274]; the presence of potassium results in enhanced activity [PMID 28420751]
   localization: see a video showing the movement of DisA in the cell (in real time) [PMID 16713562]; forms discrete globular foci in germinating spres that colocalize with the nucleoid [PMID 24244006]; forms rapidly moving focus that pauses at recA-mediated recombination intermediates upon induction of DNA damage during spore development [PMID 30916351]
- divIVA (BSU_15420): division site selection, chromosome segregation and control of peptidoglycan homeostasis
   product: cell division initiation protein, member of the divisome
   reaction: curvature sensitive membrane binding protein that recruits other proteins to the poles and the division septum; DivIVA is required for polar localisation of minC-minD via minJ. [PMID 19019154]; It also recruits racA to the distal pole of the prespore [PMID 12493822].; DivIVA may anchor spoIIE briefly to the assembling polar septum before spoIIE is subsequently released into the forespore membrane and recaptured at the polar septum [PMID 25101664]; required for the compartment-specific activation of sigF [PMID 25101664]; activates prkC [PMID 25845974]; required for oriC placement during spore development [PMID 27059541]
   cofactors: not known
   effectors: not known
   modification: phosphorylated on Arg-102 [PMID 22517742]; The Mycobacterium DivIVA homologue Wag31 is phosphorylated at T73 [PMID 15985609]; DivIVA from Streptococcus pneumoniae is phosphorylated at Threonine 201 by the Ser/Thr protein kinase Sktp1. [PMID 20453092][PMID 22211696]
   localization: DivIVA forms a ring underneath the invaginating membrane at the site of cell division and is enriched at both cell poles [PMID 9219999]; forms rings at the division septum and patches at the cell poles [PMID 22108385]; membrane targeting requires secA [PMID 24592260]; assembles into a ring-like structure at the foreshore face of the polar septum during sporulation [PMID 25101664]; mobility of divIVA is reduced by its interaction with minJ [PMID 35205323]
- dynA (BSU_22030): fusion of membranes
   product: dynamin-like protein
   reaction: mediates nucleotide independent membrane fusion in vitro [PMID 21205012]; causes delay of host cell lysis upon phage infection [PMID 35164550]
   cofactors: Mg(2 ) [PMID 21205012]
   localization: associated to the membrane [PMID 21205012]; membrane, forms foci at the site of septation [PMID 23060960]; forms large, almost immobile clusters on the cell membrane upon phage infection to support membrane integrity [PMID 35164550]; colocalizes with ftsZ [PMID 23249255]; highly dynamic membrane-associated protein; upon membrane damage, DynA localizes into large and static assemblies [PMID 26530236]
- facZ (BSU_29780): control of division site placement
   product: coordinator of Z-rings
   localization: membrane (according to UniProt)
- ftsH (BSU_00690): cell division, sporulation initiation
   product: ATP-dependent metalloprotease
   reaction: degrades spo0E and spo0M, resulting in reduced sporulation frequency in a ftsH mutant [PMID 22142536]; ftsH is involved in the degradation of ezrA [PMID 24222488]; degrades spoIIE [PMID 26465112]
   effectors: protease activity is controlled by the interaction with the flottilins floA and floT [PMID 24222488]
   localization: cell membrane [PMID 18763711]; preferentially at the division septum [PMID 22882210]; forms some foci in the membrane [PMID 22882210]
- gpsB (BSU_22180): cell division, cell elongation, spatiotemporal control of penicillin‐binding protein activity
   product: cell division adaptor protein, member of the divisome
   reaction: activates prkC [PMID 25845974]; recruits ponA to sites of cell wall elongation [PMID 40387443]
   modification: phosphorylation on Thr-75 by prkC [PMID 25845974, 17218307]
   localization: dynamic, shuttles between lateral membrane and the divison septum [PMID 18363795], localizes to the divisome after Z-ring formation [PMID 18776011]
- mciZ (BSU_23616): inhibits GTPase activity of ftsZ and Z ring formation during sporulation
   product: ftsZ inhibition peptide
   reaction: inhibits GTPase activity of ftsZand Z ring formation during sporulation [PMID 34521822]
- noc (BSU_40990): control of cell division
   product: effector of nucleoid occlusion
   reaction: binds specific sites on the chromosome [PMID 19494834]; prevents Z ring assembly over the bacterial nucleoid and helps fine tune the assembly of the Z ring at midcell during the cell cycle [PMID 31152469]
   localization: associated to the cell membrane, membrane association is triggered by binding of CTP [PMID 34270916, 25568309]
- plsX (BSU_15890): biosynthesis of phospholipids
   product: acyl-acyl carrier protein (ACP):phosphate acyltransferase
   EC: 2.3.1.n2
   reaction: catalyzes the synthesis of the intermediate fatty acyl-phosphate (acyl-PO4); fatty acyl-[ACP] + phosphate => acyl phosphate + holo-[ACP] (according to UniProt)
   localization: localizes to regions of increased fluidity in the membrane (via a short amphipathic α-peptide) [PMID 31453380, 31925177]; uniformly distributed on the membrane of most cells, but occasionally appears as membrane foci as well [PMID 26816052]; in the presence of daptomycin, PlsX delocalizes from the membrane to the cytoplasm [PMID 27791134]
   essential: yes
- racA (BSU_37030): chromosome segregation in sporulating cells
   product: cell division protein
   reaction: chromosome tethering by interacting with both centromere-like elements in the DNA and with divIVA [PMID 31239381]; contributes to efficient transport of DNA by the chromosome segregation motor spoIIIE [PMID 31239381]
   localization: cytoplasm (according to Swiss-Prot)
- rasP (BSU_16560): control of cell division, and sigV and sigW activity
   product: intramembrane protease
   reaction: cleaves ftsL, rsiV and rsiW; cleaves signal peptides after release of the secreted proteins [PMID 21810987]
   localization: cell membrane [PMID 18763711]
- refZ (BSU_29630): relocalization of the ftsZ ring, placement of the sporulation septum
   product: regulator of ftsZ
   reaction: facilitates switch from medial to polar ftsZ ring placement during sporulation [PMID 22730127]; binds to specific DNA motifs (RBMs) that localize near the poles at the time of septation [PMID 31160399]; facilitates the timely assembly of polar Z-rings and partially defines the region of chromosome initially captured in the forespore [PMID 31160399]; a refZ noc double mutant is defective in cell division and exhibits reduced sporulation [PMID 35506695]
   localization: polar foci [PMID 22730127]; at the side of asymmetric septum formation at the mother cell side of the septum (depends on spoIIE) [PMID 38705388]
- sftA (BSU_29805): resolution of chromosome dimers
   product: DNA translocase
   reaction: aids in moving DNA away from the closing septum, binds DNA, DNA-dependent ATPase activity [PMID 19818024]; translocation of non-segregated chromosomes prior to septum closure; the two DNA translocases sftA and spoIIIE synergistically affect chromosome dimer resolution presumably by positioning the dif sites in close proximity, before or after completion of cell division, respectively [PMID 21239579]
   localization: peripheral membrane protein (via N-terminal amphipathic helix) [PMID 35411648]; recruitment to the Z-ring by sepF [PMID 35411648]; 30% of the molecules in the cytoplasm (Homogeneous) [PMID 29439991, 28110333, 16479537]; small fraction at the membrane [PMID 28110333]; 70% of the molecules are septum-bound, co-localizes with ftsZ at nascent division sites, recruitment to the septum depends on FtsA [PMID 29439991, 19788545]
- spoVG (BSU_00490): cell division, control of sporulation initiation
   product: negative effector of asymetric septation
   modification: phosphorylation on (Ser-66 OR Ser-67 OR Thr-68) [PMID 17218307]
- tseB (BSU_22380): control of PBP 2A
   product: regulator of PBP 2A
   localization: cell membrane(according to UniProt)
- ugtP (BSU_21920): synthesis of glucolipids and anchoring of lipoteichoic acid, inhibition of ftsZ assembly
   product: UDP-glucose diacylglycerol glucosyltransferase
   EC: 2.4.1.315
   reaction: 1,2-diacyl-3-O-(β-D-glucopyranosyl)-sn-glycerol + UDP-α-D-glucose => 1,2-diacyl-3-O-(β-D-Glc-(1→6)-β-D-Glc)-sn-glycerol + H+ + UDP (according to UniProt); 1,2-diacyl-3-O-(β-D-Glc-(1→6)-β-D-Glc)-sn-glycerol + UDP-α-D-glucose => 1,2-diacyl-3-O-(β-D-Glc-(1→6)-β-D-Glc-(1→6)-β-D-Glc)-sn-glycerol + H+ + UDP (according to UniProt); 1,2-diacyl-sn-glycerol + UDP-α-D-glucose => 1,2-diacyl-3-O-(β-D-glucopyranosyl)-sn-glycerol + H+ + UDP (according to UniProt); the interaction with ftsZ results in inhibition of cell division and an increase of cell size [PMID 22931116]
   effectors: oligomerization of ugtP is inhibited by UDP-Glc and by interaction with ftsZ [PMID 22931116]; the amounts of ugtP are reduced about threefold during growth with poor carbon sources due to clpP-dependent degradation (this requires most likely clpX as the chaperone, but clpC and clpE are also effective) [PMID 29625553]
   localization: membrane-bound protein, self-assembles into tightly wound spirals in vitro [PMID 17662947]; under nutrient rich conditions (increased concentration of UDP-Glc): throughout the cell, concentrated at the cell poles and/or the cytokinetic ring, interaction with ftsZ [PMID 22931116]; under nutrient poor conditions: forms punctate foci (oligomers), no interaction with ftsZ [PMID 22931116]
- walJ (BSU_40370): coordination of cell division with DNA replication
   product: 5'-3' double-stranded DNA exonuclease
   EC: 3.-.-.-
   reaction: 5'-3' exonuclease activity at the 5' termini and at nicks of double-stranded DNA [PMID 23491602]; the enzymatic activity of WalJ directly or indirectly affects cell wall metabolism and is required for accurate coordination of cell division with DNA replication [PMID 21169496]
   cofactors: Mn(II) [PMID 23491602]
- whiA (BSU_34750): control of Z ring asembly and chromosome segregation
   product: Cell division protein
   reaction: in Enterococcus faecalis: transcription repressor of the yvcJ-glmR-whiA operon [PMID 38512984]
   localization: localizes to the nucleoid [PMID 24097947]
- yerH (BSU_06630): unknown
   localization: cell membrane (according to UniProt)
- yisK (BSU_10750): detoxification of enol-oxaloacetate, control of cell division,
   product: oxaloacetate enol-keto tautomerase, modulator of mbl activity
   EC: 5.3.2.2
   reaction: enol-oxaloacetate => oxaloacetate [PMID 38287013]; oxaloacetate => pyruvate + CO2 [PMID 38047707]
   cofactors: Mn2+ [PMID 38047707]
   kinetics: for oxaloacetate tautomerase activity; Km = 44 +/- 8 µM [PMID 38287013]; vmax = 402 +/- 13 µmol min-1 mg-1 [PMID 38287013]; for oxaloacetate decarboxylase activity; Km = 134 µM [PMID 38047707]; Kcat = 31 min−1 [PMID 38047707]
   localization: punctate and/or punctate/helical pattern, depends on mbl [PMID 38047707]
- yneA (BSU_17860): inhibits cell division during SOS response
   product: checkpoint enforcement protein
   localization: secreted to the medium (signal peptide) [PMID 20400548]
- yodL (BSU_19640): control of cell division
   product: modulator of mreB activity
- ypbE (BSU_23000): unknown
   effectors: binding to peptidoglycan is stimulated by YpbE multimerisation, induced by hexameric gpsB [PMID 30651563]
   localization: cell membrane [PMID 30651563]
- yrrS: unknown
